CTNNA1: innate immunity interactions
Curated in InnateDB. Organism: Homo sapiens.

- APP physically associates with CTNNA1 (physical association). protein array, PMID 21832049